CYP11B1, cytochrome P450, family 11, subfamily B, polypeptide 1 (Macaca mulatta)
============================================================

Lipid-related gene in the LIPID MAPS Proteome Database (LMP013966). Gene ID 695793. UniProt F7GMV4, F7GMV0.

Alternate names: cytochrome P450 11B1, mitochondrial;
Map Location: chromosome:8
KEGG pathways: C21-Steroid hormone biosynthesis, progesterone => corticosterone/aldosterone; C21-Steroid hormone biosynthesis, progesterone => cortisol/cortisone; Metabolic pathways; Steroid hormone biosynthesis
GO function: heme binding (IEA); iron ion binding (IEA); monooxygenase activity (IEA); oxidoreductase activity, acting on paired donors, with incorporation or reduction of molecular oxygen (IEA)
GO component: mitochondrion (IEA)
Domains: Cytochrome P450; Cytochrome P450, conserved site; Cytochrome P450, mitochondrial